Text mining of the figure suggests these Homo sapiens genes: CASP1, CASP2, CASP14, CASP12, APAF1, BAX, BID, CASP8, CASP10, CASP3, CASP6, BCL2L1, CASP9, CASP7, CASP5, CASP4

Caption: (Left): Regulation of apoptosis pathway by family of BCL-2 proteins
Paper: Drug formulation studies on regulation of BCL-2 family for treatment of autism. Iftikhar A Tayubi, et al. BMC Genomics. 2014;15(Suppl 2):P38-P38. PMC4075611, F1
Pathway figure: (Left): Regulation of apoptosis pathway by family of BCL-2 proteins
